Fluazacort (USAN/INN)
KEGG drug D04198

## Properties
Formula: C25H30FNO6
Exact mass: 459.2057
Mol weight: 459.51

## Efficacy
Anti-inflammatory

## Cross-references
CAS: 19888-56-3
PubChem: 47206144
LigandBox: D04198
J-GLOBAL: J34.188F
